Putrescine degradation in Erythroxylum coca (Coca plant)

Class: Amine and polyamine degradation

Member: Spermidine copper dependent amine oxidase 1, gene AOC1, UniProt A0A9E9KU97, EC 1.4.3.-
  a primary methyl amine + O2 + H2O = an aldehyde + H2O2 + NH4(+) [RHEA:16153] PMID:36442128
  Cofactors: Cu cation, Mn(2+), L-topaquinone residue
  Location: Peroxisome
  Function: Oxidoreductase involved in early steps of the biosynthesis of tropane (e.g. cocaine) alkaloids natural products, acting as toxic repellents against herbivorous predators and exhibiting antispasmodic, stimulant, anticholinergic and psychoactive effects in medical use (PubMed:36442128). Catalyzes the conversion of N-methylputrescine to 1-methylpyrrolinium, which subsequently undergoes a non-enzymatic Mannich-like condensation with 3-oxoglutarate to produce 4-(1-methylpyrrolidin-2-yl)-3-oxobutanoate, a precursor of various methylecgonone-derived alkaloids in Erythroxylaceae (PubMed:36442128).
  Evidence for the pathway: experimental (PMID:36442128)
Member: Spermidine copper dependent amine oxidase 2, gene AOC2, UniProt A0A9E9KUR1, EC 1.4.3.-
  a primary methyl amine + O2 + H2O = an aldehyde + H2O2 + NH4(+) [RHEA:16153] PMID:36442128
  Cofactors: Mn(2+), Cu cation, L-topaquinone residue
  Location: Peroxisome
  Function: Oxidoreductase involved in early steps of the biosynthesis of tropane (e.g. cocaine) alkaloids natural products, acting as toxic repellents against herbivorous predators and exhibiting antispasmodic, stimulant, anticholinergic and psychoactive effects in medical use (PubMed:36442128). Catalyzes the conversion of N-methylputrescine to 1-methylpyrrolinium, which subsequently undergoes a non-enzymatic Mannich-like condensation with 3-oxoglutarate to produce 4-(1-methylpyrrolidin-2-yl)-3-oxobutanoate, a precursor of various methylecgonone-derived alkaloids in Erythroxylaceae (PubMed:36442128).
  Evidence for the pathway: experimental (PMID:36442128)
